RHEA:17129: phosphoribosylformylglycinamidine synthase (part 1 of 2)

Enzyme classification: EC 6.3.5.3, phosphoribosylformylglycinamidine synthase
Equation: N(2)-formyl-N(1)-(5-phospho-beta-D-ribosyl)glycinamide + L-glutamine + ATP + H2O = 2-formamido-N(1)-(5-O-phospho-beta-D-ribosyl)acetamidine + L-glutamate + ADP + phosphate + H(+)
Left side:
- N(2)-formyl-N(1)-(5-phospho-beta-D-ribosyl)glycinamide [N2-formyl-N1-(5-phospho-β-D-ribosyl)glycinamide(2−)]: CHEBI:147286; formula C8H13N2O9P, charge -2; SMILES O=CNCC(=O)N[C@@H]1O[C@H](COP(=O)([O-])[O-])[C@@H](O)[C@H]1O
- L-glutamine [L-glutamine zwitterion]: CHEBI:58359; formula C5H10N2O3, charge 0; SMILES NC(=O)CC[C@H]([NH3+])C(=O)[O-]
- ATP [ATP(4−)]: CHEBI:30616; formula C10H12N5O13P3, charge -4; SMILES Nc1ncnc2c1ncn2[C@@H]1O[C@H](COP(=O)([O-])OP(=O)([O-])OP(=O)([O-])[O-])[C@@H](O)[C@H]1O
- H2O [water]: CHEBI:15377; formula H2O, charge 0; SMILES O
Right side:
- 2-formamido-N(1)-(5-O-phospho-beta-D-ribosyl)acetamidine [2-formamido-N1-(5-O-phosphonato-β-D-ribosyl)acetamidine]: CHEBI:147287; formula C8H15N3O8P, charge -1; SMILES [NH2+]=C(CNC=O)N[C@@H]1O[C@H](COP(=O)([O-])[O-])[C@@H](O)[C@H]1O
- L-glutamate [L-glutamate(1−)]: CHEBI:29985; formula C5H8NO4, charge -1; SMILES [NH3+][C@@H](CCC(=O)[O-])C(=O)[O-]
- ADP [ADP(3−)]: CHEBI:456216; formula C10H12N5O10P2, charge -3; SMILES Nc1ncnc2c1ncn2[C@@H]1O[C@H](COP(=O)([O-])OP(=O)([O-])[O-])[C@@H](O)[C@H]1O
- phosphate [hydrogenphosphate]: CHEBI:43474; formula HO4P, charge -2; SMILES O=P([O-])([O-])O
- H(+) [hydron]: CHEBI:15378; formula H, charge 1; SMILES [H+]
Reaction SMILES (left to right): O=CNCC(=O)N[C@@H]1O[C@H](COP(=O)([O-])[O-])[C@@H](O)[C@H]1O.NC(=O)CC[C@H]([NH3+])C(=O)[O-].NC1=NC=NC2=C1N=CN2[C@@H]1O[C@H](COP(=O)([O-])OP(=O)([O-])OP(=O)([O-])[O-])[C@@H](O)[C@H]1O.[H]O[H]>>[NH2+]=C(CNC=O)N[C@@H]1O[C@H](COP(=O)([O-])[O-])[C@@H](O)[C@H]1O.[NH3+][C@@H](CCC(=O)[O-])C(=O)[O-].NC1=NC=NC2=C1N=CN2[C@@H]1O[C@H](COP(=O)([O-])OP(=O)([O-])[O-])[C@@H](O)[C@H]1O.O=P([O-])([O-])O.[H+]
Status: approved, chemically balanced.
Gene Ontology function: GO:0004642 phosphoribosylformylglycinamidine synthase activity
Cross-references: EcoCyc FGAMSYN-RXN; MetaCyc FGAMSYN-RXN; Reactome R-HSA-73812.5; KEGG R04463

Enzymes curated in Swiss-Prot (531 proteins, 358 organisms):
- Bacillus subtilis (strain 168): purQ, Phosphoribosylformylglycinamidine synthase subunit PurQ (P12041; experimental; PMID:15301530); purL, Phosphoribosylformylglycinamidine synthase subunit PurL (P12042; experimental; PMID:15301530); purS, Phosphoribosylformylglycinamidine synthase subunit PurS (P12049; experimental; PMID:15301530)
- Drosophila melanogaster (Fruit fly): Pfas, Phosphoribosylformylglycinamidine synthase (P35421; experimental; PMID:3086869)
- Escherichia coli (strain K12): purL, Phosphoribosylformylglycinamidine synthase (P15254; experimental; PMID:2659070)
- Thermotoga maritima (strain ATCC 43589 / DSM 3109 / JCM 10099 / NBRC 100826 / MSB8): purS, Phosphoribosylformylglycinamidine synthase subunit PurS (Q9X0X1; experimental; PMID:18597481); purQ, Phosphoribosylformylglycinamidine synthase subunit PurQ (Q9X0X2; by sequence model); purL, Phosphoribosylformylglycinamidine synthase subunit PurL (Q9X0X3; experimental; PMID:17154526)
- Acaryochloris marina (strain MBIC 11017): purL, Phosphoribosylformylglycinamidine synthase subunit PurL (B0C6R3; by sequence model); purQ, Phosphoribosylformylglycinamidine synthase subunit PurQ (B0C7S1; by sequence model)
- Acidiphilium cryptum (strain JF-5): purL, Phosphoribosylformylglycinamidine synthase subunit PurL (A5G1X4; by sequence model)
- Agrobacterium fabrum (strain C58 / ATCC 33970) (Agrobacterium tumefaciens (strain C58)): purL, Phosphoribosylformylglycinamidine synthase subunit PurL (Q8UEB0; by sequence model)
- Aliivibrio fischeri (strain ATCC 700601 / ES114) (Vibrio fischeri): purL, Phosphoribosylformylglycinamidine synthase (Q5E749; by sequence model)
- Alkaliphilus metalliredigens (strain QYMF): purQ, Phosphoribosylformylglycinamidine synthase subunit PurQ (A6TLS2; by sequence model); purL, Phosphoribosylformylglycinamidine synthase subunit PurL (A6TLS3; by sequence model)
- Anaeromyxobacter dehalogenans (strain 2CP-C): purQ, Phosphoribosylformylglycinamidine synthase subunit PurQ (Q2IG97; by sequence model); purL, Phosphoribosylformylglycinamidine synthase subunit PurL (Q2IHC1; by sequence model)
- Anaeromyxobacter dehalogenans (strain ATCC BAA-258 / DSM 21875 / 2CP-1): purL, Phosphoribosylformylglycinamidine synthase subunit PurL (B8JBS8; by sequence model)
- Anaeromyxobacter sp. (strain Fw109-5): purL, Phosphoribosylformylglycinamidine synthase subunit PurL (A7HIJ4; by sequence model)
- Anaeromyxobacter sp. (strain K): purL, Phosphoribosylformylglycinamidine synthase subunit PurL (B4UIX7; by sequence model)
- Anoxybacillus flavithermus (strain DSM 21510 / WK1): purQ, Phosphoribosylformylglycinamidine synthase subunit PurQ (B7GFT7; by sequence model); purL, Phosphoribosylformylglycinamidine synthase subunit PurL (B7GFT8; by sequence model)
- Aquifex aeolicus (strain VF5): purQ, Phosphoribosylformylglycinamidine synthase subunit PurQ (O67190; by sequence model); purL, Phosphoribosylformylglycinamidine synthase subunit PurL (O67691; by sequence model)
- Arabidopsis thaliana (Mouse-ear cress): At1g74260, Probable phosphoribosylformylglycinamidine synthase, chloroplastic/mitochondrial (Q9M8D3)
- Archaeoglobus fulgidus (strain ATCC 49558 / DSM 4304 / JCM 9628 / NBRC 100126 / VC-16): purS, Phosphoribosylformylglycinamidine synthase subunit PurS (O28338; by sequence model); purL, Phosphoribosylformylglycinamidine synthase subunit PurL (O28339; by sequence model); purQ, Phosphoribosylformylglycinamidine synthase subunit PurQ (O29008; by sequence model)
- Azorhizobium caulinodans (strain ATCC 43989 / DSM 5975 / JCM 20966 / LMG 6465 / NBRC 14845 / NCIMB 13405 / ORS 571): purL, Phosphoribosylformylglycinamidine synthase subunit PurL (A8I8B0; by sequence model)
- Bacillus anthracis: purL, Phosphoribosylformylglycinamidine synthase subunit PurL (Q81ZH2; by sequence model); purQ, Phosphoribosylformylglycinamidine synthase subunit PurQ (Q81ZH3; by sequence model)
- Bacillus anthracis (strain A0248): purQ, Phosphoribosylformylglycinamidine synthase subunit PurQ (C3PBM9; by sequence model); purL, Phosphoribosylformylglycinamidine synthase subunit PurL (C3PBN0; by sequence model)
- Bacillus anthracis (strain CDC 684 / NRRL 3495): purQ, Phosphoribosylformylglycinamidine synthase subunit PurQ (C3L531; by sequence model); purL, Phosphoribosylformylglycinamidine synthase subunit PurL (C3L532; by sequence model)
- Bacillus cereus (strain 03BB102): purQ, Phosphoribosylformylglycinamidine synthase subunit PurQ (C1EV62; by sequence model); purL, Phosphoribosylformylglycinamidine synthase subunit PurL (C1EV63; by sequence model)
- Bacillus cereus (strain AH187): purQ, Phosphoribosylformylglycinamidine synthase subunit PurQ (B7HS31; by sequence model); purL, Phosphoribosylformylglycinamidine synthase subunit PurL (B7HS32; by sequence model)
- Bacillus cereus (strain AH820): purQ, Phosphoribosylformylglycinamidine synthase subunit PurQ (B7JM84; by sequence model); purL, Phosphoribosylformylglycinamidine synthase subunit PurL (B7JM85; by sequence model)
- Bacillus cereus (strain ATCC 10987 / NRS 248): purL, Phosphoribosylformylglycinamidine synthase subunit PurL (Q73EN5; by sequence model); purQ, Phosphoribosylformylglycinamidine synthase subunit PurQ (Q73EN6; by sequence model)
- Bacillus cereus (strain ATCC 14579 / DSM 31 / CCUG 7414 / JCM 2152 / NBRC 15305 / NCIMB 9373 / NCTC 2599 / NRRL B-3711): purL, Phosphoribosylformylglycinamidine synthase subunit PurL (Q81IQ3; by sequence model); purQ, Phosphoribosylformylglycinamidine synthase subunit PurQ (Q81IQ4; by sequence model)
- Bacillus cereus (strain B4264): purQ, Phosphoribosylformylglycinamidine synthase subunit PurQ (B7H4T5; by sequence model); purL, Phosphoribosylformylglycinamidine synthase subunit PurL (B7H4T6; by sequence model)
- Bacillus cereus (strain G9842): purQ, Phosphoribosylformylglycinamidine synthase subunit PurQ (B7IUV2; by sequence model); purL, Phosphoribosylformylglycinamidine synthase subunit PurL (B7IUV3; by sequence model)
- Bacillus cereus (strain Q1): purQ, Phosphoribosylformylglycinamidine synthase subunit PurQ (B9J1K4; by sequence model); purL, Phosphoribosylformylglycinamidine synthase subunit PurL (B9J1K5; by sequence model)
- Bacillus cereus (strain ZK / E33L): purL, Phosphoribosylformylglycinamidine synthase subunit PurL (Q63GT3; by sequence model); purQ, Phosphoribosylformylglycinamidine synthase subunit PurQ (Q63GT4; by sequence model)
- Bacillus cytotoxicus (strain DSM 22905 / CIP 110041 / 391-98 / NVH 391-98): purQ, Phosphoribosylformylglycinamidine synthase subunit PurQ (A7GKH7; by sequence model); purL, Phosphoribosylformylglycinamidine synthase subunit PurL (A7GKH8; by sequence model)
- Bacillus licheniformis (strain ATCC 14580 / DSM 13 / JCM 2505 / CCUG 7422 / NBRC 12200 / NCIMB 9375 / NCTC 10341 / NRRL NRS-1264 / Gibson 46): purL, Phosphoribosylformylglycinamidine synthase subunit PurL (Q65MS8; by sequence model); purQ, Phosphoribosylformylglycinamidine synthase subunit PurQ (Q65MS9; by sequence model)
- Bacillus mycoides (strain KBAB4) (Bacillus weihenstephanensis): purQ, Phosphoribosylformylglycinamidine synthase subunit PurQ (A9VRF0; by sequence model); purL, Phosphoribosylformylglycinamidine synthase subunit PurL (A9VRF1; by sequence model)
- Bacillus pumilus (strain SAFR-032): purQ, Phosphoribosylformylglycinamidine synthase subunit PurQ (A8FAM6; by sequence model); purL, Phosphoribosylformylglycinamidine synthase subunit PurL (A8FAM7; by sequence model)
- Bacillus thuringiensis (strain Al Hakam): purQ, Phosphoribosylformylglycinamidine synthase subunit PurQ (A0R8Z5; by sequence model); purL, Phosphoribosylformylglycinamidine synthase subunit PurL (A0R8Z6; by sequence model)
- Bacillus thuringiensis subsp. konkukian (strain 97-27): purL, Phosphoribosylformylglycinamidine synthase subunit PurL (Q6HPA4; by sequence model); purQ, Phosphoribosylformylglycinamidine synthase subunit PurQ (Q6HPA5; by sequence model)
- Bacillus velezensis (strain DSM 23117 / BGSC 10A6 / LMG 26770 / FZB42) (Bacillus amyloliquefaciens subsp. plantarum): purQ, Phosphoribosylformylglycinamidine synthase subunit PurQ (A7Z248; by sequence model); purL, Phosphoribosylformylglycinamidine synthase subunit PurL (A7Z249; by sequence model)
- Bartonella bacilliformis (strain ATCC 35685 / KC583 / Herrer 020/F12,63): purL, Phosphoribosylformylglycinamidine synthase subunit PurL (A1UT47; by sequence model)
- Bartonella henselae (strain ATCC 49882 / DSM 28221 / CCUG 30454 / Houston 1) (Rochalimaea henselae): purL, Phosphoribosylformylglycinamidine synthase subunit PurL (Q6G335; by sequence model); purQ, Phosphoribosylformylglycinamidine synthase subunit PurQ (Q6G336; by sequence model)
- Bartonella quintana (strain Toulouse) (Rochalimaea quintana): purL, Phosphoribosylformylglycinamidine synthase subunit PurL (Q6FZI9; by sequence model); purQ, Phosphoribosylformylglycinamidine synthase subunit PurQ (Q6FZJ0; by sequence model)
- Bartonella tribocorum (strain DSM 28219 / CCUG 45778 / CIP 105476 / IBS 506): purL, Phosphoribosylformylglycinamidine synthase subunit PurL (A9IVH5; by sequence model)
- Beijerinckia indica subsp. indica (strain ATCC 9039 / DSM 1715 / NCIMB 8712): purL, Phosphoribosylformylglycinamidine synthase subunit PurL (B2IC83; by sequence model)
- Bradyrhizobium diazoefficiens (strain JCM 10833 / BCRC 13528 / IAM 13628 / NBRC 14792 / USDA 110): purQ, Phosphoribosylformylglycinamidine synthase subunit PurQ (Q89IB6; by sequence model); purL, Phosphoribosylformylglycinamidine synthase subunit PurL (Q89IC0; by sequence model)
- Bradyrhizobium sp. (strain BTAi1 / ATCC BAA-1182): purL, Phosphoribosylformylglycinamidine synthase subunit PurL (A5EMI1; by sequence model)
- Bradyrhizobium sp. (strain ORS 278): purL, Phosphoribosylformylglycinamidine synthase subunit PurL (A4YRR9; by sequence model)
- Brevibacillus brevis (strain 47 / JCM 6285 / NBRC 100599): purQ, Phosphoribosylformylglycinamidine synthase subunit PurQ (C0ZKC5; by sequence model)
- Brucella abortus (strain 2308): purQ, Phosphoribosylformylglycinamidine synthase subunit PurQ (Q2YNG3; by sequence model); purL, Phosphoribosylformylglycinamidine synthase subunit PurL (Q2YNG6; by sequence model)
- Brucella abortus (strain S19): purL, Phosphoribosylformylglycinamidine synthase subunit PurL (B2S573; by sequence model)
- Brucella abortus biovar 1 (strain 9-941): purQ, Phosphoribosylformylglycinamidine synthase subunit PurQ (Q57DR5; by sequence model); purL, Phosphoribosylformylglycinamidine synthase subunit PurL (Q57DR8; by sequence model)
- Brucella anthropi (strain ATCC 49188 / DSM 6882 / CCUG 24695 / JCM 21032 / LMG 3331 / NBRC 15819 / NCTC 12168 / Alc 37) (Ochrobactrum anthropi): purL, Phosphoribosylformylglycinamidine synthase subunit PurL (A6X1J9; by sequence model)
- Brucella canis (strain ATCC 23365 / NCTC 10854 / RM-666): purL, Phosphoribosylformylglycinamidine synthase subunit PurL (A9MAL4; by sequence model)
- Brucella melitensis biotype 1 (strain ATCC 23456 / CCUG 17765 / NCTC 10094 / 16M): purL, Phosphoribosylformylglycinamidine synthase subunit PurL (Q8YGN1; by sequence model); purQ, Phosphoribosylformylglycinamidine synthase subunit PurQ (Q8YGN4; by sequence model)
- Brucella melitensis biotype 2 (strain ATCC 23457): purL, Phosphoribosylformylglycinamidine synthase subunit PurL (C0RIH1; by sequence model)
- Brucella ovis (strain ATCC 25840 / 63/290 / NCTC 10512): purL, Phosphoribosylformylglycinamidine synthase subunit PurL (A5VQ15; by sequence model)
- Brucella suis (strain ATCC 23445 / NCTC 10510): purL, Phosphoribosylformylglycinamidine synthase subunit PurL (B0CLG4; by sequence model)
- Brucella suis biovar 1 (strain 1330): purQ, Phosphoribosylformylglycinamidine synthase subunit PurQ (Q8G180; by sequence model); purL, Phosphoribosylformylglycinamidine synthase subunit PurL (Q8G183; by sequence model)
- Caenorhabditis elegans: pfas-1, Probable phosphoribosylformylglycinamidine synthase (Q19311)
- Caldanaerobacter subterraneus subsp. tengcongensis (strain DSM 15242 / JCM 11007 / NBRC 100824 / MB4) (Thermoanaerobacter tengcongensis): purL, Phosphoribosylformylglycinamidine synthase subunit PurL (Q8RBK5; by sequence model); purQ, Phosphoribosylformylglycinamidine synthase subunit PurQ (Q8RBK6; by sequence model)
- Caldivirga maquilingensis (strain ATCC 700844 / DSM 13496 / JCM 10307 / IC-167): purL, Phosphoribosylformylglycinamidine synthase subunit PurL (A8MCK2; by sequence model)
- Campylobacter concisus (strain 13826): purL, Phosphoribosylformylglycinamidine synthase subunit PurL (A8Z6J5; by sequence model)
- Campylobacter curvus (strain 525.92): purL, Phosphoribosylformylglycinamidine synthase subunit PurL (A7GYY9; by sequence model)
- Campylobacter hominis (strain ATCC BAA-381 / DSM 21671 / CCUG 45161 / LMG 19568 / NCTC 13146 / CH001A): purL, Phosphoribosylformylglycinamidine synthase subunit PurL (A7I157; by sequence model)
- Campylobacter jejuni (strain RM1221): purL, Phosphoribosylformylglycinamidine synthase subunit PurL (Q5HUK4; by sequence model)
- Campylobacter jejuni subsp. doylei (strain ATCC BAA-1458 / RM4099 / 269.97): purL, Phosphoribosylformylglycinamidine synthase subunit PurL (A7H373; by sequence model)
- Campylobacter jejuni subsp. jejuni serotype O:2 (strain ATCC 700819 / NCTC 11168): purQ, Phosphoribosylformylglycinamidine synthase subunit PurQ (Q9PHZ7; by sequence model); purL, Phosphoribosylformylglycinamidine synthase subunit PurL (Q9PNY0; by sequence model)
- Campylobacter jejuni subsp. jejuni serotype O:23/36 (strain 81-176): purL, Phosphoribosylformylglycinamidine synthase subunit PurL (A1VZU6; by sequence model)
- Campylobacter jejuni subsp. jejuni serotype O:6 (strain 81116 / NCTC 11828): purL, Phosphoribosylformylglycinamidine synthase subunit PurL (A8FM09; by sequence model)
- Campylobacter lari (strain RM2100 / D67 / ATCC BAA-1060): purL, Phosphoribosylformylglycinamidine synthase subunit PurL (B9KFP6; by sequence model)
- Carboxydothermus hydrogenoformans (strain ATCC BAA-161 / DSM 6008 / Z-2901): purL, Phosphoribosylformylglycinamidine synthase subunit PurL (Q3AD64; by sequence model); purQ, Phosphoribosylformylglycinamidine synthase subunit PurQ (Q3AD65; by sequence model)
- Caulobacter vibrioides (strain ATCC 19089 / CIP 103742 / CB 15) (Caulobacter crescentus): purL, Phosphoribosylformylglycinamidine synthase subunit PurL (Q9A5F0; by sequence model); purQ, Phosphoribosylformylglycinamidine synthase subunit PurQ (Q9A5F3; by sequence model)
- Cereibacter sphaeroides (strain ATCC 17023 / DSM 158 / JCM 6121 / CCUG 31486 / LMG 2827 / NBRC 12203 / NCIMB 8253 / ATH 2.4.1.) (Rhodobacter sphaeroides): purL, Phosphoribosylformylglycinamidine synthase subunit PurL (Q3J273; by sequence model); purQ, Phosphoribosylformylglycinamidine synthase subunit PurQ (Q3J4K2; by sequence model)
- Cereibacter sphaeroides (strain ATCC 17025 / ATH 2.4.3) (Rhodobacter sphaeroides): purL, Phosphoribosylformylglycinamidine synthase subunit PurL (A4WQY3; by sequence model)
- Cereibacter sphaeroides (strain KD131 / KCTC 12085) (Rhodobacter sphaeroides): purL, Phosphoribosylformylglycinamidine synthase subunit PurL (B9KSY5; by sequence model)
- Chelativorans sp. (strain BNC1): purQ, Phosphoribosylformylglycinamidine synthase subunit PurQ (Q11IV0; by sequence model); purL, Phosphoribosylformylglycinamidine synthase subunit PurL (Q11IV2; by sequence model)
- Chlorobaculum parvum (strain DSM 263 / NCIMB 8327) (Chlorobium vibrioforme subsp. thiosulfatophilum): purQ, Phosphoribosylformylglycinamidine synthase subunit PurQ (B3QMT1; by sequence model)
- Chlorobaculum tepidum (strain ATCC 49652 / DSM 12025 / NBRC 103806 / TLS) (Chlorobium tepidum): purQ, Phosphoribosylformylglycinamidine synthase subunit PurQ (Q8KCS5; by sequence model); purL, Phosphoribosylformylglycinamidine synthase subunit PurL (Q8KD17; by sequence model)
- Chlorobium chlorochromatii (strain CaD3): purL, Phosphoribosylformylglycinamidine synthase subunit PurL (Q3ARU4; by sequence model); purQ, Phosphoribosylformylglycinamidine synthase subunit PurQ (Q3AS25; by sequence model)
- Chlorobium luteolum (strain DSM 273 / BCRC 81028 / 2530) (Pelodictyon luteolum): purQ, Phosphoribosylformylglycinamidine synthase subunit PurQ (Q3B397; by sequence model); purL, Phosphoribosylformylglycinamidine synthase subunit PurL (Q3B3Y0; by sequence model)
- Colwellia psychrerythraea (strain 34H / ATCC BAA-681) (Vibrio psychroerythus): purL, Phosphoribosylformylglycinamidine synthase (Q47XX7; by sequence model)
- Corynebacterium ammoniagenes (Brevibacterium ammoniagenes): purL, Phosphoribosylformylglycinamidine synthase subunit PurL (Q9RHW9; by sequence model); purQ, Phosphoribosylformylglycinamidine synthase subunit PurQ (Q9RHX0; by sequence model)
- Corynebacterium aurimucosum (strain ATCC 700975 / DSM 44827 / CIP 107346 / CN-1) (Corynebacterium nigricans): purL, Phosphoribosylformylglycinamidine synthase subunit PurL (C3PIW7; by sequence model)
- Corynebacterium efficiens (strain DSM 44549 / YS-314 / AJ 12310 / JCM 11189 / NBRC 100395): purQ, Phosphoribosylformylglycinamidine synthase subunit PurQ (Q8FMM2; by sequence model); purL, Phosphoribosylformylglycinamidine synthase subunit PurL (Q8FMM3; by sequence model)
- Corynebacterium glutamicum (strain ATCC 13032 / DSM 20300 / JCM 1318 / BCRC 11384 / CCUG 27702 / LMG 3730 / NBRC 12168 / NCIMB 10025 / NRRL B-2784 / 534): purQ, Phosphoribosylformylglycinamidine synthase subunit PurQ (Q8NMI4; by sequence model); purL, Phosphoribosylformylglycinamidine synthase subunit PurL (Q8NMI5; by sequence model)
- Corynebacterium glutamicum (strain R): purL, Phosphoribosylformylglycinamidine synthase subunit PurL (A4QGY6; by sequence model)
- Corynebacterium jeikeium (strain K411): purL, Phosphoribosylformylglycinamidine synthase subunit PurL (Q4JXF0; by sequence model); purQ, Phosphoribosylformylglycinamidine synthase subunit PurQ (Q4JXF1; by sequence model)
- Cutibacterium acnes (strain DSM 16379 / KPA171202) (Propionibacterium acnes): purQ, Phosphoribosylformylglycinamidine synthase subunit PurQ (Q6A6B0; by sequence model); purL, Phosphoribosylformylglycinamidine synthase subunit PurL (Q6A6C0; by sequence model)
- Cyanothece sp. (strain PCC 7425 / ATCC 29141): purL, Phosphoribosylformylglycinamidine synthase subunit PurL (B8HRP1; by sequence model)
- Dehalococcoides mccartyi (strain ATCC BAA-2266 / KCTC 15142 / 195) (Dehalococcoides ethenogenes (strain 195)): purQ, Phosphoribosylformylglycinamidine synthase subunit PurQ (Q3Z9H5; by sequence model)
- Deinococcus geothermalis (strain DSM 11300 / CIP 105573 / AG-3a): purQ, Phosphoribosylformylglycinamidine synthase subunit PurQ (Q1J2B6; by sequence model)
- Deinococcus radiodurans (strain ATCC 13939 / DSM 20539 / JCM 16871 / CCUG 27074 / LMG 4051 / NBRC 15346 / NCIMB 9279 / VKM B-1422 / R1): purQ, Phosphoribosylformylglycinamidine synthase subunit PurQ (Q9RXT3; by sequence model); purL, Phosphoribosylformylglycinamidine synthase subunit PurL (Q9RXT4; by sequence model)
- Dictyostelium discoideum (Social amoeba): purL, Phosphoribosylformylglycinamidine synthase (Q54JC8)
- Enterococcus faecalis (strain ATCC 700802 / V583): purQ, Phosphoribosylformylglycinamidine synthase subunit PurQ (Q833Y8; by sequence model); purL, Phosphoribosylformylglycinamidine synthase subunit PurL (Q833Y9; by sequence model)
- Erythrobacter litoralis (strain HTCC2594): purL, Phosphoribosylformylglycinamidine synthase subunit PurL (Q2NAT8; by sequence model)
- Escherichia coli (strain UTI89 / UPEC): purL, Phosphoribosylformylglycinamidine synthase (Q1R8H7; by sequence model)
- Escherichia coli O157:H7: purL, Phosphoribosylformylglycinamidine synthase (Q8XA46; by sequence model)
- Escherichia coli O6:H1 (strain CFT073 / ATCC 700928 / UPEC): purL, Phosphoribosylformylglycinamidine synthase (Q8FF26; by sequence model)
- Escherichia coli O6:K15:H31 (strain 536 / UPEC): purL, Phosphoribosylformylglycinamidine synthase (Q0TET1; by sequence model)
- Exiguobacterium artemiae (strain DSM 17290 / CCUG 55495 / CIP 109462 / JCM 13490 / 255-15) (Exiguobacterium sibiricum): purQ, Phosphoribosylformylglycinamidine synthase subunit PurQ (B1YJ04; by sequence model)
- Exiguobacterium sp. (strain ATCC BAA-1283 / AT1b): purQ, Phosphoribosylformylglycinamidine synthase subunit PurQ (C4L298; by sequence model); purL, Phosphoribosylformylglycinamidine synthase subunit PurL (C4L299; by sequence model)
- Frankia casuarinae (strain DSM 45818 / CECT 9043 / HFP020203 / CcI3): purL, Phosphoribosylformylglycinamidine synthase subunit PurL (Q2J4M9; by sequence model); purQ, Phosphoribosylformylglycinamidine synthase subunit PurQ (Q2J4N0; by sequence model)
- Geobacillus kaustophilus (strain HTA426): purL, Phosphoribosylformylglycinamidine synthase subunit PurL (Q5L3D2; by sequence model); purQ, Phosphoribosylformylglycinamidine synthase subunit PurQ (Q5L3D3; by sequence model)
- Geobacillus sp. (strain WCH70): purQ, Phosphoribosylformylglycinamidine synthase subunit PurQ (C5D4H9; by sequence model); purL, Phosphoribosylformylglycinamidine synthase subunit PurL (C5D4I0; by sequence model)
- Geobacillus thermodenitrificans (strain NG80-2): purQ, Phosphoribosylformylglycinamidine synthase subunit PurQ (A4IJX2; by sequence model); purL, Phosphoribosylformylglycinamidine synthase subunit PurL (A4IJX3; by sequence model)
- Gillisella ampelina (strain ATCC BAA-846 / DSM 112012 / S4) (Agrobacterium vitis): purL, Phosphoribosylformylglycinamidine synthase subunit PurL (B9JVW2; by sequence model)
- Gloeobacter violaceus (strain ATCC 29082 / PCC 7421): purL, Phosphoribosylformylglycinamidine synthase subunit PurL (Q7NIR9; by sequence model); purQ, Phosphoribosylformylglycinamidine synthase subunit PurQ (Q7NL01; by sequence model)
- Gluconobacter oxydans (strain 621H) (Gluconobacter suboxydans): purL, Phosphoribosylformylglycinamidine synthase subunit PurL (Q5FNL0; by sequence model); purQ, Phosphoribosylformylglycinamidine synthase subunit PurQ (Q5FNL1; by sequence model)
- Granulibacter bethesdensis (strain ATCC BAA-1260 / CGDNIH1): purL, Phosphoribosylformylglycinamidine synthase subunit PurL (Q0BRI4; by sequence model)
- Haemophilus influenzae (strain 86-028NP): purL, Phosphoribosylformylglycinamidine synthase (Q4QME6; by sequence model)
- Haemophilus influenzae (strain ATCC 51907 / DSM 11121 / KW20 / Rd): purL, Phosphoribosylformylglycinamidine synthase (P43847; by sequence model)
- Hahella chejuensis (strain KCTC 2396): purL, Phosphoribosylformylglycinamidine synthase (Q2SK05; by sequence model)
- Halalkalibacterium halodurans (strain ATCC BAA-125 / DSM 18197 / FERM 7344 / JCM 9153 / C-125) (Bacillus halodurans): purL, Phosphoribosylformylglycinamidine synthase subunit PurL (Q9KF57; by sequence model); purQ, Phosphoribosylformylglycinamidine synthase subunit PurQ (Q9KF58; by sequence model)
- Haloarcula marismortui (strain ATCC 43049 / DSM 3752 / JCM 8966 / VKM B-1809) (Halobacterium marismortui): purL, Phosphoribosylformylglycinamidine synthase subunit PurL (Q5V2D3; by sequence model)
- Halobacterium salinarum (strain ATCC 29341 / DSM 671 / R1): purL, Phosphoribosylformylglycinamidine synthase subunit PurL (B0R4B5; by sequence model)
- Halobacterium salinarum (strain ATCC 700922 / JCM 11081 / NRC-1) (Halobacterium halobium): purQ, Phosphoribosylformylglycinamidine synthase subunit PurQ (Q9HNU2; by sequence model); purL, Phosphoribosylformylglycinamidine synthase subunit PurL (Q9HR49; by sequence model)
- Haloquadratum walsbyi (strain DSM 16790 / HBSQ001): purQ, Phosphoribosylformylglycinamidine synthase subunit PurQ (Q18FM4; by sequence model); purL, Phosphoribosylformylglycinamidine synthase subunit PurL (Q18JI5; by sequence model)
- Halorubrum lacusprofundi (strain ATCC 49239 / DSM 5036 / JCM 8891 / ACAM 34): purL, Phosphoribosylformylglycinamidine synthase subunit PurL (B9LT08; by sequence model)
- Helicobacter hepaticus (strain ATCC 51449 / 3B1): purL, Phosphoribosylformylglycinamidine synthase subunit PurL (Q7VF52; by sequence model); purQ, Phosphoribosylformylglycinamidine synthase subunit PurQ (Q7VFQ4; by sequence model)
- Histophilus somni (strain 129Pt) (Haemophilus somnus): purL, Phosphoribosylformylglycinamidine synthase (Q0I5H4; by sequence model)
- Homo sapiens (Human): PFAS, Phosphoribosylformylglycinamidine synthase (O15067; physiological direction left-to-right; curator inference; PMID:10548741)
- Idiomarina loihiensis (strain ATCC BAA-735 / DSM 15497 / L2-TR): purL, Phosphoribosylformylglycinamidine synthase (Q5QWY0; by sequence model)
- Ignicoccus hospitalis (strain KIN4/I / DSM 18386 / JCM 14125): purL, Phosphoribosylformylglycinamidine synthase subunit PurL (A8ABX6; by sequence model)
- Jannaschia sp. (strain CCS1): purQ, Phosphoribosylformylglycinamidine synthase subunit PurQ (Q28PA2; by sequence model); purL, Phosphoribosylformylglycinamidine synthase subunit PurL (Q28QC2; by sequence model)
- Koribacter versatilis (strain Ellin345): purQ, Phosphoribosylformylglycinamidine synthase subunit PurQ (Q1IPG4; by sequence model)
- Lacticaseibacillus casei (Lactobacillus casei): purQ, Phosphoribosylformylglycinamidine synthase subunit PurQ (P35851); purL, Phosphoribosylformylglycinamidine synthase subunit PurL (P35852; by sequence model)
- Lacticaseibacillus casei (strain BL23) (Lactobacillus casei): purQ, Phosphoribosylformylglycinamidine synthase subunit PurQ (B3WF98; by sequence model)
- Lacticaseibacillus paracasei (strain ATCC 334 / BCRC 17002 / CCUG 31169 / CIP 107868 / KCTC 3260 / NRRL B-441) (Lactobacillus paracasei): purQ, Phosphoribosylformylglycinamidine synthase subunit PurQ (Q037U8; by sequence model); purL, Phosphoribosylformylglycinamidine synthase subunit PurL (Q037U9; by sequence model)
- Lactiplantibacillus plantarum (strain ATCC BAA-793 / NCIMB 8826 / WCFS1) (Lactobacillus plantarum): purQ, Phosphoribosylformylglycinamidine synthase subunit PurQ (Q88U24; by sequence model); purL, Phosphoribosylformylglycinamidine synthase subunit PurL (Q88U25; by sequence model)
- Lactobacillus acidophilus (strain ATCC 700396 / NCK56 / N2 / NCFM): purQ, Phosphoribosylformylglycinamidine synthase subunit PurQ (Q5FIV0; by sequence model); purL, Phosphoribosylformylglycinamidine synthase subunit PurL (Q5FIV1; by sequence model)
- Lactobacillus delbrueckii subsp. bulgaricus (strain ATCC 11842 / DSM 20081 / BCRC 10696 / JCM 1002 / NBRC 13953 / NCIMB 11778 / NCTC 12712 / WDCM 00102 / Lb 14): purQ, Phosphoribosylformylglycinamidine synthase subunit PurQ (Q1G9F7; by sequence model); purL, Phosphoribosylformylglycinamidine synthase subunit PurL (Q1G9F8; by sequence model)
- Lactobacillus delbrueckii subsp. bulgaricus (strain ATCC BAA-365 / Lb-18): purL, Phosphoribosylformylglycinamidine synthase subunit PurL (Q049L7; by sequence model)
- Lactobacillus helveticus (strain DPC 4571): purL, Phosphoribosylformylglycinamidine synthase subunit PurL (A8YW85; by sequence model)
- Lactococcus lactis subsp. cremoris (Streptococcus cremoris): purL, Phosphoribosylformylglycinamidine synthase subunit PurL (Q9ZB06; by sequence model); purQ, Phosphoribosylformylglycinamidine synthase subunit PurQ (Q9ZB07; by sequence model)
- Lactococcus lactis subsp. cremoris (strain MG1363): purL, Phosphoribosylformylglycinamidine synthase subunit PurL (A2RJW3; by sequence model)
- Lactococcus lactis subsp. cremoris (strain SK11): purL, Phosphoribosylformylglycinamidine synthase subunit PurL (Q02Y55; by sequence model)
- Lactococcus lactis subsp. lactis (strain IL1403) (Streptococcus lactis): purQ, Phosphoribosylformylglycinamidine synthase subunit PurQ (Q9CFE7; by sequence model); purL, Phosphoribosylformylglycinamidine synthase subunit PurL (Q9CFE8; by sequence model)
- Latilactobacillus sakei subsp. sakei (strain 23K) (Lactobacillus sakei subsp. sakei): purL, Phosphoribosylformylglycinamidine synthase subunit PurL (Q38XW7; by sequence model); purQ, Phosphoribosylformylglycinamidine synthase subunit PurQ (Q38XW8; by sequence model)
- Leifsonia xyli subsp. xyli (strain CTCB07): purL, Phosphoribosylformylglycinamidine synthase subunit PurL (Q6ACC3; by sequence model); purQ, Phosphoribosylformylglycinamidine synthase subunit PurQ (Q6ACD4; by sequence model)
- Leptospira biflexa serovar Patoc (strain Patoc 1 / ATCC 23582 / Paris): purL, Phosphoribosylformylglycinamidine synthase subunit PurL (B0ST16; by sequence model)
- Leptospira biflexa serovar Patoc (strain Patoc 1 / Ames): purL, Phosphoribosylformylglycinamidine synthase subunit PurL (B0SB88; by sequence model)
- Leptospira borgpetersenii serovar Hardjo-bovis (strain JB197): purL, Phosphoribosylformylglycinamidine synthase subunit PurL (Q04QS4; by sequence model)
- Leptospira borgpetersenii serovar Hardjo-bovis (strain L550): purL, Phosphoribosylformylglycinamidine synthase subunit PurL (Q053V5; by sequence model)
- Leptospira interrogans serogroup Icterohaemorrhagiae serovar Lai (strain 56601): purQ, Phosphoribosylformylglycinamidine synthase subunit PurQ (Q8F0I2; by sequence model); purL, Phosphoribosylformylglycinamidine synthase subunit PurL (Q8F6I3; by sequence model)
- Leptospira interrogans serogroup Icterohaemorrhagiae serovar copenhageni (strain Fiocruz L1-130): purL, Phosphoribosylformylglycinamidine synthase subunit PurL (Q72PR5; by sequence model); purQ, Phosphoribosylformylglycinamidine synthase subunit PurQ (Q72UH6; by sequence model)
- Leuconostoc mesenteroides subsp. mesenteroides (strain ATCC 8293 / DSM 20343 / BCRC 11652 / CCM 1803 / JCM 6124 / NCDO 523 / NBRC 100496 / NCIMB 8023 / NCTC 12954 / NRRL B-1118 / 37Y): purL, Phosphoribosylformylglycinamidine synthase subunit PurL (Q03Y89; by sequence model)
- Ligilactobacillus salivarius (strain UCC118) (Lactobacillus salivarius): purL, Phosphoribosylformylglycinamidine synthase subunit PurL (Q1WU59; by sequence model); purQ, Phosphoribosylformylglycinamidine synthase subunit PurQ (Q1WU60; by sequence model)
- Limosilactobacillus fermentum (strain NBRC 3956 / LMG 18251) (Lactobacillus fermentum): purQ, Phosphoribosylformylglycinamidine synthase subunit PurQ (B2GF73; by sequence model); purL, Phosphoribosylformylglycinamidine synthase subunit PurL (B2GF74; by sequence model)
- Limosilactobacillus reuteri (strain DSM 20016) (Lactobacillus reuteri): purQ, Phosphoribosylformylglycinamidine synthase subunit PurQ (A5VHT7; by sequence model); purL, Phosphoribosylformylglycinamidine synthase subunit PurL (A5VHT8; by sequence model)
- Limosilactobacillus reuteri subsp. reuteri (strain JCM 1112) (Lactobacillus reuteri): purQ, Phosphoribosylformylglycinamidine synthase subunit PurQ (B2G5B7; by sequence model); purL, Phosphoribosylformylglycinamidine synthase subunit PurL (B2G5B8; by sequence model)
- Listeria innocua serovar 6a (strain ATCC BAA-680 / CLIP 11262): purQ, Phosphoribosylformylglycinamidine synthase subunit PurQ (Q92AN8; by sequence model); purL, Phosphoribosylformylglycinamidine synthase subunit PurL (Q92AN9; by sequence model)
- Listeria monocytogenes serotype 4a (strain HCC23): purQ, Phosphoribosylformylglycinamidine synthase subunit PurQ (B8DDY7; by sequence model); purL, Phosphoribosylformylglycinamidine synthase subunit PurL (B8DDY8; by sequence model)
- Listeria monocytogenes serotype 4b (strain CLIP80459): purL, Phosphoribosylformylglycinamidine synthase subunit PurL (C1KW68; by sequence model); purQ, Phosphoribosylformylglycinamidine synthase subunit PurQ (C1KW69; by sequence model)
- Listeria monocytogenes serotype 4b (strain F2365): purQ, Phosphoribosylformylglycinamidine synthase subunit PurQ (Q71YP8; by sequence model); purL, Phosphoribosylformylglycinamidine synthase subunit PurL (Q71YP9; by sequence model)
- Listeria monocytogenes serovar 1/2a (strain ATCC BAA-679 / EGD-e): purQ, Phosphoribosylformylglycinamidine synthase subunit PurQ (Q8Y6C0; by sequence model); purL, Phosphoribosylformylglycinamidine synthase subunit PurL (Q8Y6C1; by sequence model)
- Listeria welshimeri serovar 6b (strain ATCC 35897 / DSM 20650 / CCUG 15529 / CIP 8149 / NCTC 11857 / SLCC 5334 / V8): purL, Phosphoribosylformylglycinamidine synthase subunit PurL (A0AJM3; by sequence model); purQ, Phosphoribosylformylglycinamidine synthase subunit PurQ (A0AJM4; by sequence model)
- Lysinibacillus sphaericus (strain C3-41): purQ, Phosphoribosylformylglycinamidine synthase subunit PurQ (B1HTV3; by sequence model)
- Macrococcoides caseolyticum (strain JCSC5402) (Macrococcus caseolyticus): purL, Phosphoribosylformylglycinamidine synthase subunit PurL (B9EAY8; by sequence model)
- Mannheimia succiniciproducens (strain KCTC 0769BP / MBEL55E): purL, Phosphoribosylformylglycinamidine synthase (Q65RJ7; by sequence model)
- Mesorhizobium japonicum (strain LMG 29417 / CECT 9101 / MAFF 303099) (Mesorhizobium loti (strain MAFF 303099)): purQ, Phosphoribosylformylglycinamidine synthase subunit PurQ (Q98NN0; by sequence model); purL, Phosphoribosylformylglycinamidine synthase subunit PurL (Q98NN7; by sequence model)
- Metallosphaera sedula (strain ATCC 51363 / DSM 5348 / JCM 9185 / NBRC 15509 / TH2): purL, Phosphoribosylformylglycinamidine synthase subunit PurL (A4YI68; by sequence model)
- Methanobrevibacter smithii (strain ATCC 35061 / DSM 861 / OCM 144 / PS): purL, Phosphoribosylformylglycinamidine synthase subunit PurL (A5UMW9; by sequence model)
- Methanocaldococcus jannaschii (strain ATCC 43067 / DSM 2661 / JAL-1 / JCM 10045 / NBRC 100440) (Methanococcus jannaschii): purL, Phosphoribosylformylglycinamidine synthase subunit PurL (Q58660; by sequence model); purS, Phosphoribosylformylglycinamidine synthase subunit PurS (Q58988; by sequence model); purQ, Phosphoribosylformylglycinamidine synthase subunit PurQ (Q59042; by sequence model)
- Methanococcus aeolicus (strain ATCC BAA-1280 / DSM 17508 / OCM 812 / Nankai-3): purL, Phosphoribosylformylglycinamidine synthase subunit PurL (A6UX13; by sequence model)
- Methanococcus maripaludis (strain C5 / ATCC BAA-1333): purQ, Phosphoribosylformylglycinamidine synthase subunit PurQ (A4G010; by sequence model)
- Methanococcus maripaludis (strain C7 / ATCC BAA-1331): purQ, Phosphoribosylformylglycinamidine synthase subunit PurQ (A6VIG8; by sequence model)
- Methanococcus maripaludis (strain DSM 14266 / JCM 13030 / NBRC 101832 / S2 / LL): purQ, Phosphoribosylformylglycinamidine synthase subunit PurQ (Q6M0U0; by sequence model)
- Methanopyrus kandleri (strain AV19 / DSM 6324 / JCM 9639 / NBRC 100938): purQ, Phosphoribosylformylglycinamidine synthase subunit PurQ (Q8TX85; by sequence model); purL, Phosphoribosylformylglycinamidine synthase subunit PurL (Q8TY09; by sequence model)
- Methanosarcina acetivorans (strain ATCC 35395 / DSM 2834 / JCM 12185 / C2A): purL, Phosphoribosylformylglycinamidine synthase subunit PurL (Q8TIT6; by sequence model); purQ, Phosphoribosylformylglycinamidine synthase subunit PurQ (Q8TPF0; by sequence model)
- Methanosarcina barkeri (strain Fusaro / DSM 804): purQ, Phosphoribosylformylglycinamidine synthase subunit PurQ (Q468N4; by sequence model); purL, Phosphoribosylformylglycinamidine synthase subunit PurL (Q46F25; by sequence model)
- Methanosarcina mazei (strain ATCC BAA-159 / DSM 3647 / Goe1 / Go1 / JCM 11833 / OCM 88) (Methanosarcina frisia): purQ, Phosphoribosylformylglycinamidine synthase subunit PurQ (Q8PTB0; by sequence model); purL, Phosphoribosylformylglycinamidine synthase subunit PurL (Q8PYK1; by sequence model)
- Methanosphaera stadtmanae (strain ATCC 43021 / DSM 3091 / JCM 11832 / MCB-3): purL, Phosphoribosylformylglycinamidine synthase subunit PurL (Q2NEB6; by sequence model); purQ, Phosphoribosylformylglycinamidine synthase subunit PurQ (Q2NF29; by sequence model)
- Methanothermobacter marburgensis (strain ATCC BAA-927 / DSM 2133 / JCM 14651 / NBRC 100331 / OCM 82 / Marburg) (Methanobacterium thermoautotrophicum): purL, Phosphoribosylformylglycinamidine synthase subunit PurL (P26500; by sequence model)
